Mimosine
Xenopus laevis, Comparative Toxicogenomics Database, MeSH D008898

Effects on cell and tissue processes:
- Mimosine results in decreased cell cycle, in Kidney, Epithelial Cells, Cells, Cultured (PMID 7867725)
